MNXR189810: phosphatidyl-myo-inositol-4,5-bisphosphate 4-phosphohydrolase

Reaction: 1-Phosphatidyl-1D-myo-inositol 4-phosphate (MNXM1105932) + 5 H(+) (MNXM1) + phosphate (MNXM9) = 1-Phosphatidyl-D-myo-inositol 4,5-bisphosphate (MNXM1106037) + H2O (WATER)
Mass and charge balanced.
Compounds:
- 1-Phosphatidyl-1D-myo-inositol 4-phosphate (MNXM1105932; keggC:C01277), C11H15O16P2*2, charge -3, SMILES [*]C(=O)OC[C@H](COP(=O)([O-])O[C@H]1[C@H](O)[C@@H](O)[C@H](OP(=O)([O-])[O-])[C@@H](O)[C@H]1O)OC([*])=O
- H(+) (MNXM1; mnx:PROTON), H, charge 1, SMILES [H+]
- phosphate (MNXM9; chebi:43474), HO4P, charge -2, SMILES [H]OP(=O)([O-])[O-]
- 1-Phosphatidyl-D-myo-inositol 4,5-bisphosphate (MNXM1106037; keggC:C04637), C11H19O19P3*2, charge 0, SMILES [*]C(=O)OC[C@H](COP(=O)(O)O[C@@H]1[C@H](O)[C@H](O)[C@@H](OP(=O)(O)O)[C@H](OP(=O)(O)O)[C@H]1O)OC([*])=O
- H2O (WATER; mnx:WATER), H2O, charge 0, SMILES [H]O[H]
EC numbers: 3.1.3.36 (phosphoinositide 5-phosphatase)

The same reaction in each source database:
- KEGG R04404 (phosphatidyl-myo-inositol-4,5-bisphosphate 4-phosphohydrolase): 1-Phosphatidyl-D-myo-inositol 4,5-bisphosphate + H2O <=> 1-Phosphatidyl-1D-myo-inositol 4-phosphate + Orthophosphate
